glycogen synthase
KEGG ortholog K20812
Symbol: glgA
EC: 2.4.1.242

[Reactions catalysed]
  UDP-glucose + Amylose <=> UDP + Amylose (R00292)
  ADP-glucose + Amylose <=> ADP + Amylose (R02421)

[Pathways]
  Starch and sucrose metabolism (map00500)
  Metabolic pathways (map01100)
  Biosynthesis of secondary metabolites (map01110)

[Modules]
  Glycogen biosynthesis, glucose-1P => glycogen/starch (M00854)

[Functional classification]
  Enzymes > 2. Transferases > 2.4  Glycosyltransferases > 2.4.1  Hexosyltransferases > 2.4.1.242  NDP-glucose---starch glucosyltransferase

[Cross-references]
  COG: COG0297
  GO: 0033840
  CAZy: GT5

[References]
  Horcajada C et al. Crystal structure of an archaeal glycogen synthase: insights into oligomerization and substrate binding of eukaryotic glycogen synthases. J Biol Chem 281:2923-31 (2006) doi:10.1074/jbc.M507394200
